Pathway figure: Scheme of the metabolic pathway and relative metabolite contents in rice koji fermented with A
Paper: Metabolomic Profiles of Aspergillus oryzae and Bacillus amyloliquefaciens During Rice Koji Fermentation. Da Eun Lee, et al. Molecules. 2016 Jun;21(6):773. PMC6273993, F3

Caption: Scheme of the metabolic pathway and relative metabolite contents in rice koji fermented with A. oryzae (RK_AO) or B. amyloliquefaciens (RK_BA). The pathway was retrieved from the KEGG database and modified (KEGG. http://www.genome.jp/kegg). The colored squares (blue-to-red) represent fold changes normalized by the average of all values for each metabolite. The orange characterized metabolites had significantly higher relative contents in RK_AO, while the green characterized metabolites had higher contents in RK_BA (VIP > 1.0 and p < 0.05 in OPLS-DA).
